Schematic model illustrating potential routes for electron transfer to nitrogenase in engineered plant organelles
Modular electron-transport chains from eukaryotic organelles function to support nitrogenase activity. Jianguo Yang, et al. Proc Natl Acad Sci U S A. 2017 Mar 21;114(12):E2460-E2465. PMC5373397, F5

Schematic model illustrating potential routes for electron transfer to nitrogenase in engineered plant organelles. The diagram depicts an artificial plant cell in which a chloroplast and root plastid coexists in the same cell. The main components or processes for generation of reducing power are shown. Components within organelles with solid outlines represent existing proteins present in plants, whereas components with dashed outlines represent those required to engineer nitrogenase activity as suggested by our results. The red arrow in the root plastid represents RFNR–ferredoxin-mediated electron transfer from NADPH to nitrogenase, with reducing equivalents being supplied by the oxidative pentose phosphate pathway (OxPPP). In mitochondria, the red arrow indicates the election transfer pathway from MFDR to nitrogenase, which can function if a heterologous ferredoxin such as AsFdxH or AsFdxB is introduced. NADPH can be supplied either through glycolysis or via the oxidative TCA cycle by isocitrate dehydrogenase (ICDH). In chloroplasts, light-activated photosystem II (PSII) extracts electrons from water and transfers them to plastoquinone (PQ), and then through cytochrome b6f (Cytb6f) to plastocyanin (PC), which then feeds electrons to the light-oxidized photosystem I (PSI). PSI-derived electrons are used to reduce ferredoxin, which then transfers reductant to either LFNR, for NADPH production, or to nitrogenase, for nitrogen fixation. The NADPH generated can also promote reverse electron transfer to nitrogenase via ferredoxin, catalyzed by LFNR. The bottom lighter half of the chloroplast represents the light condition, with the blue arrow representing the photo-coupled “charging” process for accumulating NADPH; the darker half of the chloroplast represents the dark condition, with the yellow arrow representing the LFNR–ferredoxin mediated “discharging” process for transferring electrons from NADPH to nitrogenase (N2ase). As the major site for ammonia assimilation, ammonia produced in the chloroplast can be immediately assimilated by glutamine synthetase (GS) (). Glc-6P, glucose-6-P; Rib-5P, ribose-5-P.
